GGA3: pathway-derived functional interactions
Reactome functional interaction network. Organism: Homo sapiens.

- GGA3 inhibits (-) [inhibition] CLTA, CLTB, COPA.
- GGA3 inhibits (-) and is acted on by [activation, inhibition] ASAP1, KDELR1.
- GGA3 is acted on by [activation, same complex, shared input] ARFGAP1.
- GGA3 is acted on by [activation] RAB4A.
- GGA3 is functionally linked, without direction, to [same complex, same reaction, shared input] ARF1.
- GGA3 is functionally linked, without direction, to [same complex, shared input] ARF6, BACE1, CRK, CRKL, GAB1, GRB2, HGF, MET, TBC1D3.
- GGA3 is functionally linked, without direction, to [same complex] RAB5A, RAB5B, RAB5C, RABEP1, RABGEF1.